Pathway: L-methionine biosynthesis via salvage pathway
Organism: Bacillus thuringiensis (strain Al Hakam)

Class: Amino-acid biosynthesis

Sub-pathway: S-methyl-5-thio-alpha-D-ribose 1-phosphate from S-methyl-5'-thioadenosine (hydrolase route)
Step 1 of 2: 5'-methylthioadenosine/S-adenosylhomocysteine nucleosidase, gene mtnN (BALH_3959), UniProt A0RIY7, EC 3.2.2.9
  S-adenosyl-L-homocysteine + H2O = S-(5-deoxy-D-ribos-5-yl)-L-homocysteine + adenine [RHEA:17805]
  S-methyl-5'-thioadenosine + H2O = 5-(methylsulfanyl)-D-ribose + adenine [RHEA:13617]
  5'-deoxyadenosine + H2O => 5-deoxy-D-ribose + adenine [RHEA:29859]
  Function: Catalyzes the irreversible cleavage of the glycosidic bond in both 5'-methylthioadenosine (MTA) and S-adenosylhomocysteine (SAH/AdoHcy) to adenine and the corresponding thioribose, 5'-methylthioribose and S-ribosylhomocysteine, respectively. Also cleaves 5'-deoxyadenosine, a toxic by-product of radical S-adenosylmethionine (SAM) enzymes, into 5-deoxyribose and adenine.
  Evidence for the pathway: by sequence model
Step 2 of 2: Methylthioribose kinase, gene mtnK (BALH_3650), UniProt A0RI39, EC 2.7.1.100
  5-(methylsulfanyl)-D-ribose + ATP = 5-(methylsulfanyl)-alpha-D-ribose 1-phosphate + ADP + H(+) [RHEA:22312]
  Evidence for the pathway: by sequence model

Sub-pathway: L-methionine from S-methyl-5-thio-alpha-D-ribose 1-phosphate
Step 1 of 6: Methylthioribose-1-phosphate isomerase, gene mtnA (BALH_3649), UniProt A0RI38, EC 5.3.1.23
  5-(methylsulfanyl)-alpha-D-ribose 1-phosphate = 5-(methylsulfanyl)-D-ribulose 1-phosphate [RHEA:19989]
  Function: Catalyzes the interconversion of methylthioribose-1-phosphate (MTR-1-P) into methylthioribulose-1-phosphate (MTRu-1-P).
  Evidence for the pathway: by sequence model
Step 2 of 6: Methylthioribulose-1-phosphate dehydratase, gene mtnB (BALH_3655), UniProt A0RI44, EC 4.2.1.109
  5-(methylsulfanyl)-D-ribulose 1-phosphate = 5-methylsulfanyl-2,3-dioxopentyl phosphate + H2O [RHEA:15549]
  Cofactors: Zn(2+)
  Evidence for the pathway: by sequence model
Step 3 of 6: 2,3-diketo-5-methylthiopentyl-1-phosphate enolase, gene mtnW (BALH_3653), UniProt A0RI42, EC 5.3.2.5
  5-methylsulfanyl-2,3-dioxopentyl phosphate = 2-hydroxy-5-methylsulfanyl-3-oxopent-1-enyl phosphate [RHEA:18769]
  Cofactors: Mg(2+)
  Function: Catalyzes the enolization of 2,3-diketo-5-methylthiopentyl-1-phosphate (DK-MTP-1-P) into 2-hydroxy-3-keto-5-methylthiopentenyl-1-phosphate (HK-MTPenyl-1-P).
  Evidence for the pathway: by sequence model
Step 4 of 6: 2-hydroxy-3-keto-5-methylthiopentenyl-1-phosphate phosphatase, gene mtnX (BALH_3654), UniProt A0RI43, EC 3.1.3.87
  2-hydroxy-5-methylsulfanyl-3-oxopent-1-enyl phosphate + H2O = 1,2-dihydroxy-5-(methylsulfanyl)pent-1-en-3-one + phosphate [RHEA:14481]
  Evidence for the pathway: by sequence model
Step 5 of 6: Acireductone dioxygenase, gene mtnD (BALH_3656), UniProt A0RI45, EC 1.13.11.54, 1.13.11.53
  1,2-dihydroxy-5-(methylsulfanyl)pent-1-en-3-one + O2 = 3-(methylsulfanyl)propanoate + CO + formate + 2 H(+) [RHEA:14161]
  1,2-dihydroxy-5-(methylsulfanyl)pent-1-en-3-one + O2 = 4-methylsulfanyl-2-oxobutanoate + formate + 2 H(+) [RHEA:24504]
  Cofactors: Fe(2+), Ni(2+)
  Evidence for the pathway: by sequence model
